Argininosuccinate lyase (gene ARGH, UniProt C4Z0V2, HMDBP12542); also called ASAL, Arginosuccinase

Organism: Lachnospira eligens ATCC 27750
EC: 4.3.2.1
Domains: Lyase_1 (PF00206), ASL_C2 (PF14698)

Reactions
reaction R01086 (experimental data)

Pathways
Alanine, aspartate and glutamate metabolism (map00250); Arginine biosynthesis (map00220); Biosynthesis of amino acids (map01230); Biosynthesis of secondary metabolites (map01110); L-arginine biosynthesis

Associated metabolites
Carbamoyl

Gene Ontology
Biological process: arginine biosynthetic process via ornithine
Cellular component: cytoplasm
Molecular function: argininosuccinate lyase activity

References
PMID 19321416